MNXR194350: reaction in the MetaNetX namespace

Reaction: NADH (MNXM10) + 4-acetoxybenzaldehyde (MNXM151105) + H(+) (MNXM1) = 4-acetoxybenzyl alcohol (MNXM1119388) + NAD(+) (MNXM8)
Mass and charge balanced.
Compounds:
- NADH (MNXM10; chebi:57945), C21H27N7O14P2, charge -2, SMILES NC(=O)C1=CN([C@@H]2O[C@H](COP(=O)([O-])OP(=O)([O-])OC[C@H]3O[C@@H](N4C=NC5=C4N=CN=C5N)[C@H](O)[C@@H]3O)[C@@H](O)[C@H]2O)C=CC1
- 4-acetoxybenzaldehyde (MNXM151105; chebi:86559), C9H8O3, charge 0, SMILES CC(=O)OC1=CC=C(C=O)C=C1
- H(+) (MNXM1; mnx:PROTON), H, charge 1, SMILES [H+]
- 4-acetoxybenzyl alcohol (MNXM1119388; chebi:156306), C9H10O3, charge 0, SMILES CC(=O)OC1=CC=C(CO)C=C1
- NAD(+) (MNXM8; chebi:57540), C21H26N7O14P2, charge -1, SMILES NC(=O)C1=CC=C[N+]([C@@H]2O[C@H](COP(=O)([O-])OP(=O)([O-])OC[C@H]3O[C@@H](N4C=NC5=C4N=CN=C5N)[C@H](O)[C@@H]3O)[C@@H](O)[C@H]2O)=C1

The same reaction in each source database:
- Rhea 65048: 4-acetoxybenzyl alcohol + NAD(+) = 4-acetoxybenzaldehyde + NADH + H(+)
